Organism: Homo sapiens
Source: CORUM
Cell line: HEK293 cells
Purification: western blot; x-ray crystallography
Reference: PMID 21791290

Subunits (2):
- GRIK2 (glutamate ionotropic receptor kainate type subunit 2): Glutamate receptor ionotropic, kainate 2; 1 copies
- GRIK5 (glutamate ionotropic receptor kainate type subunit 5): Glutamate receptor ionotropic, kainate 5; 1 copies

Complex: GRIK2-GRIK5 complex
Native glutamate receptor ion channels are usually tetrameric assemblies containing two or more different subunits. Kainate receptors can form functional homomeric ion channels. The KA1 and KA2 subunits are obligate heteromers which function only in combination with GluR5-7. GluR6 (=GRIK2) assembles as both homodimer and homotetramer, GluR6 and KA2 (=GRIK5) coassemble as both heterodimers and heterotetramers with a 2:2 stoichiometry of assembly (PMID: 21791290).
Synonyms: GLUR6-KA2 complex
Functions: glutamate-gated receptor activity; kainate selective glutamate receptor activity; glutamate receptor binding
Drugs: Topiramate is an FDA-approved GRIK5 inhibitor employed as an antiepileptic drug and is used to manage seizures and prevent migraines (PMID: 34872356). It reduces membrane depolarization by AMPA/Kainate receptors. The efficacy of topiramate in migraine is likely due to inhibitory effects on the AMPA and kainate subtypes of glutamate receptors and, to a lesser extent, voltage-gated calcium channels (PMID: 32119417). Topiramate was also found to alter the gut microbiome to aid in its anti-seizure effect (PMID: 37942078).
